Riox2 (MGI:MGI:1914264)
GO-CAM causal activity model. Organism: Mus musculus.

Annotated activities:
- Riox2 acts causally upstream of or within regulation of cell population proliferation [PMID 12091391]
- Riox2 has transcription corepressor activity; input Il4 [PMID 19561615]
Other statements:
- Riox2 (located in cytosol (part of T cell)) [PMID 19561615]
- Riox2 (located in nucleolus) [PMID 12091391]
- Riox2 (located in nucleus (part of T cell)) [PMID 19561615]
- Riox2 (located in nucleus) [PMID 12091391]
- Riox2 (part of transcription regulator complex (part of T cell)) [PMID 19561615]